Msln (MGI:MGI:1888992)
GO-CAM causal activity model. Organism: Mus musculus.

Annotated activities:
- Msln has protein binding [physical interaction: PMID 19075018]